MNXR114325: S-gamma-glutamyl hercynylcysteine S-oxide amidohydrolase

Reaction: S-(hercyn-2-yl)-L-cysteine S-oxide (MNXM1100503) + L-glutamate (MNXM741173) = gamma-L-glutamyl-hercynylcysteine S-oxide (MNXM1100921) + H2O (WATER)
Mass and charge balanced.
EC numbers: 3.5.1.118 (gamma-glutamyl hercynylcysteine S-oxide hydrolase)

The same reaction in each source database:
- KEGG R11021 (S-gamma-glutamyl hercynylcysteine S-oxide amidohydrolase): gamma-L-Glutamyl-S-(hercyn-2-yl)-L-cysteine S-oxide + H2O <=> S-(Hercyn-2-yl)-L-cysteine S-oxide + L-Glutamate
- MetaCyc RXN-14429: gamma-L-glutamyl-S-(hercyn-2-yl)-L-cysteine S-oxide + H2O => S-(hercyn-2-yl)-L-cysteine S-oxide + L-glutamate
- Rhea 42684: gamma-L-glutamyl-hercynylcysteine S-oxide + H2O = S-(hercyn-2-yl)-L-cysteine S-oxide + L-glutamate
- ModelSEED rxn43215: H2O + S-(hercyn-2-yl)-gamma-L-glutamyl-L-cysteine S-oxide = L-Glutamate + S-(hercyn-2-yl)-L-cysteine S-oxide
